Immunoglobulin-like family of IL-1 receptors
Class: catalytic receptor

Members:
Interleukin-1 receptor, type I, subunit Interleukin 1 receptor, type I|IL-1 receptor accessory protein
Interleukin-33 receptor, subunit Interleukin-1 receptor-like 1|IL-1 receptor accessory protein
Interleukin-36 receptor, subunit Interleukin-1 receptor-like 2|IL-1 receptor accessory protein
Interleukin-1 receptor, type II, subunit Interleukin 1 receptor, type II|IL-1 receptor accessory protein
Interleukin-18 receptor, subunit Interleukin-18 receptor 1|IL-18 receptor accessory protein
Interleukin 1 receptor, type I: IL1R1 (interleukin 1 receptor type 1)
Interleukin 1 receptor, type II: IL1R2 (interleukin 1 receptor type 2)
Interleukin-1 receptor-like 1: IL33R (interleukin 33 receptor)
Interleukin-1 receptor-like 2: IL36R (interleukin 36 receptor)
Interleukin-18 receptor 1: IL18R1 (interleukin 18 receptor 1)
single Ig and TIR domain containing: SIGIRR (single Ig and TIR domain containing)